Left side:
- N-acetylputrescine [N-acetylputrescinium]: CHEBI:58263; formula C6H15N2O, charge 1; SMILES CC(=O)NCCCC[NH3+]
- O2 [dioxygen]: CHEBI:15379; formula O2, charge 0; SMILES O=O
- H2O [water]: CHEBI:15377; formula H2O, charge 0; SMILES O
Right side:
- 4-acetamidobutanal: CHEBI:7386; formula C6H11NO2, charge 0; SMILES CC(=O)NCCCC=O
- H2O2 [hydrogen peroxide]: CHEBI:16240; formula H2O2, charge 0; SMILES OO
- NH4(+) [ammonium]: CHEBI:28938; formula H4N, charge 1; SMILES [NH4+]
Reaction SMILES (left to right): CC(=O)NCCCC[NH3+].O=O.[H]O[H]>>[H]C(=O)CCCNC(C)=O.[H]OO[H].[H][N+]([H])([H])[H]
Status: approved, chemically balanced.

Enzymes curated in Swiss-Prot (8 proteins, 8 organisms):
- Mus musculus (Mouse): Maob, Amine oxidase [flavin-containing] B (Q8BW75; physiological direction left-to-right; experimental; PMID:4156831)
- Rattus norvegicus (Rat): Maob, Amine oxidase [flavin-containing] B (P19643; physiological direction left-to-right; experimental; PMID:4156831)
- Bos taurus (Bovine): MAOB, Amine oxidase [flavin-containing] B (P56560; physiological direction left-to-right; by similarity)
- Canis lupus familiaris (Dog) (Canis familiaris): MAOB, Amine oxidase [flavin-containing] B (Q7YRB7; physiological direction left-to-right; by similarity)
- Cavia porcellus (Guinea pig): MAOB, Amine oxidase [flavin-containing] B (P58028; physiological direction left-to-right; by similarity)
- Homo sapiens (Human): MAOB, Amine oxidase [flavin-containing] B (P27338; physiological direction left-to-right; by similarity)
- Pongo abelii (Sumatran orangutan) (Pongo pygmaeus abelii): MAOB, Amine oxidase [flavin-containing] B (Q5RE98; physiological direction left-to-right; by similarity)
- Sus scrofa (Pig): MAOB, Amine oxidase [flavin-containing] B (Q6PLK3; physiological direction left-to-right; by similarity)

Literature: PMID:9682221

These participants make up RHEA:70283: N-acetylputrescine + O2 + H2O = 4-acetamidobutanal + H2O2 + NH4(+)
Gene Ontology function: GO:0008131 primary methylamine oxidase activity
Cross-references: MetaCyc RXN-1; KEGG R04025
Specific form of: a primary methyl amine + O2 + H2O = an aldehyde + H2O2 + NH4(+) (RHEA:16153)
